Interaction of TOR pathway members for the regulation of phagocytosis
TOR complex 2 (TORC2) in Dictyostelium suppresses phagocytic nutrient capture independently of TORC1-mediated nutrient sensing. Daniel Rosel, et al. J Cell Sci. 2012 Jan 1;125(1):37-48. PMC3269021, F8

Interaction of TOR pathway members for the regulation of phagocytosis. TORC2 is composed of subunits TOR, Rictor(Pia), Sin1(RIP3) and Lst8; TORC2 suppresses phagocytosis. TORC1 is composed of subunits TOR, Raptor and Lst8 and phosphorylates 4E-BP; TORC1 promotes growth. TORC1 requires Raptor for function and does not regulate phagocytosis. Rapamycin in complex with FKBP12 rapidly disrupts TORC1 stability and represses phosphorylation of 4E-BP and inhibits growth. Long-term rapamycin treatment will partially inhibit TORC2 activity and stimulate phagocytosis. This process requires FKBP12 and Raptor and cannot further stimulate phagocytosis in cells lacking Rictor(Pia) or Sin1(RIP3). In Dictyostelium, neither Rheb nor Lst8 are required for growth, but loss of either increases growth sensitivity to rapamycin (our unpublished observations); thus Rheb appears to potentiate the action of TORC1. Rheb is negatively regulated by TSC2, which is negatively regulated by the AGC kinases AKT and PKBR1. In Dictyostelium, AKT activity requires PI3K for membrane localization and coordinated phosphorylations within the kinase domain (by PDK1) and the C-terminal regulatory motif [by TORC2(PDK2)] () and is antagonized by PTEN. PKBR1 activity also requires phosphorylation by PDK1 and TORC2, but unlike AKT, PKBR1 does not require PI3K for membrane localization or activation (); in Dictyostelium, PI3K and PTEN do not regulate either PDK1 or TORC2 (). AKT and PKBR1 are basally phosphorylated at both kinase and regulatory sites in Dictyostelium growing in axenic culture (). Although, PKBR1 requires Rictor(Pia), Sin1(RIP3) and Lst8 for both of these basal phosphorylations, AKT is basally phosphorylated regardless of Rictor(Pia), Sin1(RIP3) or Lst8 (), perhaps suggesting a different kinase complex (PDK2?). In growing Dictyostelium, AKT is the predominant AGC kinase (). Both AKT and PKBR1 regulate macropinocytosis, but the contribution of PKBR1 is minor. Thus, loss of TOR, Rictor(Pia), Sin1(RIP3) or Lst8, which do not effect basal AKT, has minimal effect on macropinocytosis. Rapamycin only partially inhibits AKT and PKBR1 and also has only minimal effect on macropinocytosis. Loss of AKT, PKBR1 and Rheb activates phagocytosis. Loss of TSC2 suppresses phagocytosis. Activated Rheb suppresses phagocytosis through a mechanism that is independent of AKT and PKBR1, but that requires TORC2 components Rictor(Pia), Sin1(RIP3) and Lst8. Because TORC1 activity does not regulate phagocytosis, activated Rheb could function upstream of TORC2 in this pathway.

Automatic matches of the figure's words to Homo sapiens gene names (unchecked): PDK2, PDK1, PTEN, TSC2, RHEB
